1,2-Diacyl-sn-glycerol (1-(9Z)-octadecenoyl,2-(9Z)-hexadecenoyl, 18:1(9Z)/16:1(9Z)) (cpd30071) in ModelSEED biochemistry

Formed in:
- H2O + 1-(9Z)-octadecenoyl,2-(9Z)-hexadecenoyl-sn-glycerol 3-phosphate <=> Phosphate + 1,2-Diacyl-sn-glycerol (1-(9Z)-octadecenoyl,2-(9Z)-hexadecenoyl, 18:1(9Z)/16:1(9Z)) (rxn35006)
Consumed in:
- ATP + 1,2-Diacyl-sn-glycerol (1-(9Z)-octadecenoyl,2-(9Z)-hexadecenoyl, 18:1(9Z)/16:1(9Z)) <=> ADP + H+ + 1-(9Z)-octadecenoyl,2-(9Z)-hexadecenoyl-sn-glycerol 3-phosphate (rxn34887)
- UDP-galactose + 1,2-Diacyl-sn-glycerol (1-(9Z)-octadecenoyl,2-(9Z)-hexadecenoyl, 18:1(9Z)/16:1(9Z)) <=> UDP + H+ + Monogalactosyldiacylglycerol (1-(9Z)-octadecenoyl,2-(9Z)-hexadecenoyl, 18:1(9Z)/16:1(9Z)) (rxn34976)